Relations of Homo sapiens PTH2 in Comparative Toxicogenomics Database, through Pathway Commons

PTH2 is affected by 2,3,7,8-tetrachlorodibenzodioxine [PMID 22574217]; Resveratrol [PMID 23557933]; benzo[a]pyrene [PMID 27901495]; copper(II) sulfate [PMID 19549813]; paracetamol [PMID 22230336]; triclosan [PMID 30510588].